Class: enzyme

Ligands:
GW274150 (inhibitor, inhibition; pIC50 4.5; human; PMID 15163211)
L-NNA (inhibitor, inhibition; pKi 7.5; human; PMID 9667974)
tilarginine (inhibitor, inhibition; pKi 6.4; human)

Rank order of potency: L-arginine (Human)

Target: Endothelial NOS
Family: Nitric oxide synthases
Genes: human NOS3; mouse Nos3; rat Nos3